Organism: Homo sapiens

Complexes listed under this subunit:
1. [this subunit] x2 [PDB; PDB:4xzs]
2. [this subunit], PRELID3B [PDB, hu.MAP3; PDB:6i4y]
3. [this subunit] x4, PRELID3A x4 [PDB; PDB:8ag0, PDB:4xzv]
4. [this subunit] x2, PRELID1 x2 [PDB, hu.MAP; PDB:6i3y, PDB:6i3v]

Subunit: TRIAP1